CLEAR Network (part 1 of 2)
Rostock disease maps (immune cells, liver, lysosome). Organism: Homo sapiens.

Interactions:
1. TNFSF11 => TNFRSF11A [Phagocyte] (PMID 34440747)
2. TNFRSF11A [Phagocyte] may activate PRKCB [Phagocyte] (PMID 23599343)
3. TFEB {phosphorylated} [Phagocyte] => TFEB {active} [Phagocyte] (catalysed by PPP2CA [Phagocyte], PPP3CC [Phagocyte], PRKCB [Phagocyte]; possibly catalysed by mir-211 [Phagocyte nucleus]; PRKCB phosphorylates TFEB at S462, S466, S468 which stabilizes TFEB and promotes nuclear transfer; PMID 27252382, 33562649, 30889901, 29945972, 22343943, 22897572, 23599343)
4. TFEB {active} [Phagocyte] => TFEB {phosphorylated} [Phagocyte] (catalysed by MAPK1 [Phagocyte], MAP4K3 [Phagocyte], mtorc1 complex (AKT1S1:MLST8:MTOR:RPTOR) {active} [Phagocyte Lysosome], GSK3B [Phagocyte]; PMID 27252382, 28165011, 32662822)
5. TFEB {active} [Phagocyte] => TFEB {active} [Phagocyte nucleus] (transport; catalysed by genistein [Phagocyte]; possibly catalysed by mitophagy [Phagocyte Mitochondrium]; PMID 27252382, 33921734, 26509433)
6. TFEB {phosphorylated} [Phagocyte] + YWHA [Phagocyte] => YWHA:TFEB {phosphorylated} [Phagocyte] (association; PMID 35228523)
7. TFEB {phosphorylated} [Phagocyte] => (degraded) (catalysed by STUB1 [Phagocyte]; PMID 33981707)
8. YWHA:TFEB {phosphorylated} [Phagocyte] => YWHA [Phagocyte] + TFEB {phosphorylated} [Phagocyte] (dissociation; because of dephosphorylation of S211 the complex YWHA:TFEB dissociates. other phosphorylations can remain.; PMID 33166766)
9. TFE3 {phosphorylated} [Phagocyte] + YWHA [Phagocyte] => tfe3:yywha (TFE3 {phosphorylated}:YWHA) [Phagocyte] (association; PMID 26813791)
10. tfe3:yywha (TFE3 {phosphorylated}:YWHA) [Phagocyte] => TFE3 {phosphorylated} [Phagocyte] + YWHA [Phagocyte] (dissociation; PMID 26813791)
11. TFE3 {phosphorylated} [Phagocyte] => TFE3 {active} [Phagocyte] (catalysed by PPP3CC [Phagocyte]; PMID 26813791, 32037305)
12. TFE3 {active} [Phagocyte] => TFE3 {active} [Phagocyte nucleus] (transport; PMID 26813791)
13. TFE3 {active} [Phagocyte] => TFE3 {phosphorylated} [Phagocyte] (catalysed by MAP4K3 [Phagocyte], GSK3B [Phagocyte], mtorc1 complex (AKT1S1:MLST8:MTOR:RPTOR) {active} [Phagocyte Lysosome], MAPK3; TFE3 is probably phosphorylated by ERK2; PMID 26813791, 32037305, 32662822)
14. TFE3 {active} [Phagocyte nucleus] => binding to clear box element [Phagocyte nucleus] (PMID 24448649)
15. PPARGC1A gene [Phagocyte nucleus] => PPARGC1A mRNA [Phagocyte nucleus] (transcription; catalysed by TFEB {active} [Phagocyte nucleus], TFE3 {active} [Phagocyte nucleus], PPARGC1A {phosphorylated, active} [Phagocyte nucleus]; PMID 31032705, 33981707)
16. PSAP gene [Phagocyte nucleus] => PSAP mRNA [Phagocyte nucleus] (transcription; catalysed by binding to clear box element [Phagocyte nucleus]; PMID 21752829)
17. LAMP1 gene [Phagocyte nucleus] => LAMP1 mRNA [Phagocyte nucleus] (transcription; catalysed by binding to clear box element [Phagocyte nucleus]; PMID 21752829)
18. NAGPA gene [Phagocyte nucleus] => NAGPA mRNA [Phagocyte nucleus] (transcription; catalysed by binding to clear box element [Phagocyte nucleus]; PMID 21752829)
19. GNPTG gene [Phagocyte nucleus] => GNPTG mRNA [Phagocyte nucleus] (transcription; catalysed by binding to clear box element [Phagocyte nucleus]; PMID 21752829)
20. IGF2R gene [Phagocyte nucleus] => IGF2R mRNA [Phagocyte nucleus] (transcription; catalysed by binding to clear box element [Phagocyte nucleus]; PMID 21752829)
21. M6PR gene [Phagocyte nucleus] => M6PR mRNA [Phagocyte nucleus] (transcription; catalysed by binding to clear box element [Phagocyte nucleus]; PMID 21752829)
22. BLOC1S1 gene [Phagocyte nucleus] => BLOC1S1 mRNA [Phagocyte nucleus] (transcription; catalysed by binding to clear box element [Phagocyte nucleus]; PMID 21752829)
23. BLOC1S3 gene [Phagocyte nucleus] => BLOC1S3 mRNA [Phagocyte nucleus] (transcription; catalysed by binding to clear box element [Phagocyte nucleus]; PMID 21752829)
24. HPS1 gene [Phagocyte nucleus] => HPS1 mRNA [Phagocyte nucleus] (transcription; catalysed by binding to clear box element [Phagocyte nucleus]; PMID 21752829)
25. HPS3 gene [Phagocyte nucleus] => HPS3 mRNA [Phagocyte nucleus] (transcription; catalysed by binding to clear box element [Phagocyte nucleus]; PMID 21752829)
26. HPS5 gene [Phagocyte nucleus] => HPS5 mRNA [Phagocyte nucleus] (transcription; catalysed by binding to clear box element [Phagocyte nucleus]; PMID 21752829)
27. SUMF1 gene [Phagocyte nucleus] => SUMF1 mRNA [Phagocyte nucleus] (transcription; catalysed by binding to clear box element [Phagocyte nucleus]; PMID 21752829)
28. GABARAP gene [Phagocyte nucleus] => GABARAP mRNA [Phagocyte nucleus] (transcription; catalysed by binding to clear box element [Phagocyte nucleus]; PMID 21752829)
29. HIF1A gene [Phagocyte nucleus] => HIF1A mRNA [Phagocyte nucleus] (transcription; catalysed by binding to clear box element [Phagocyte nucleus]; PMID 21752829)
30. NRBF2 gene [Phagocyte nucleus] => NRBF2 mRNA [Phagocyte nucleus] (transcription; catalysed by binding to clear box element [Phagocyte nucleus]; PMID 21752829)
31. PRKAG2 gene [Phagocyte nucleus] => PRKAG2 mRNA [Phagocyte nucleus] (transcription; catalysed by binding to clear box element [Phagocyte nucleus]; PMID 21752829)
32. RAB7A gene [Phagocyte nucleus] => RAB7A mRNA [Phagocyte nucleus] (transcription; catalysed by binding to clear box element [Phagocyte nucleus]; PMID 21752829)
33. RRAGC gene [Phagocyte nucleus] => RRAGC mRNA [Phagocyte nucleus] (transcription; catalysed by binding to clear box element [Phagocyte nucleus]; PMID 21752829)
34. STK4 gene [Phagocyte nucleus] => STK4 mRNA [Phagocyte nucleus] (transcription; catalysed by binding to clear box element [Phagocyte nucleus]; PMID 21752829)
35. UVRAG gene [Phagocyte nucleus] => UVRAG mRNA [Phagocyte nucleus] (transcription; catalysed by binding to clear box element [Phagocyte nucleus]; PMID 21752829)
36. VPS8 gene [Phagocyte nucleus] => VPS8 mRNA [Phagocyte nucleus] (transcription; catalysed by binding to clear box element [Phagocyte nucleus]; PMID 21752829)
37. VPS11 gene [Phagocyte nucleus] => VPS11 mRNA [Phagocyte nucleus] (transcription; catalysed by binding to clear box element [Phagocyte nucleus]; PMID 21617040, 21752829)
38. VPS26A gene [Phagocyte nucleus] => VPS26A mRNA [Phagocyte nucleus] (transcription; catalysed by binding to clear box element [Phagocyte nucleus]; PMID 21752829)
39. VPS33A gene [Phagocyte nucleus] => VPS33A mRNA [Phagocyte nucleus] (transcription; catalysed by binding to clear box element [Phagocyte nucleus]; PMID 21752829)
40. VPS35 gene [Phagocyte nucleus] => VPS35 mRNA [Phagocyte nucleus] (transcription; catalysed by binding to clear box element [Phagocyte nucleus]; PMID 31694921)
41. WDR45 gene [Phagocyte nucleus] => WDR45 mRNA [Phagocyte nucleus] (transcription; catalysed by binding to clear box element [Phagocyte nucleus]; PMID 32079455)
42. BECN1 gene [Phagocyte nucleus] => BECN1 mRNA [Phagocyte nucleus] (transcription; catalysed by binding to clear box element [Phagocyte nucleus]; PMID 21752829)
43. binding to clear box element [Phagocyte nucleus] activates lysosome biogenesis [Phagocyte] (PMID 32764647)
44. PSAP mRNA [Phagocyte nucleus] => PSAP (translation)
45. PSAP activates lysosome biogenesis [Phagocyte] (PMID 25519158)
46. LAMP1 mRNA [Phagocyte nucleus] => LAMP1 (translation)
47. LAMP1 activates lysosome morphology [Phagocyte] (PMID 21752829)
48. LAMP1 activates golgi to lysosome transport [Phagocyte] (PMID 23632890)
49. LAMP1 activates autophagy [Phagocyte] (PMID 29940787)
50. LAMP1 activates lysosome biogenesis [Phagocyte] (PMID 29940787)
51. NAGPA mRNA [Phagocyte nucleus] => NAGPA (translation)
52. NAGPA activates lysosome biogenesis [Phagocyte] (PMID 21752829)
53. NAGPA activates protein targeting to lysosome [Phagocyte] (PMID 10551838)
54. NAGPA activates lysosome organization [Phagocyte] (PMID 10551838)
55. GNPTG mRNA [Phagocyte nucleus] => GNPTG (translation)
56. GNPTG activates lysosome biogenesis [Phagocyte] (PMID 21752829)
57. IGF2R mRNA [Phagocyte nucleus] => IGF2R (translation)
58. IGF2R activates lysosome biogenesis [Phagocyte] (PMID 21752829)
59. M6PR mRNA [Phagocyte nucleus] => M6PR (translation)
60. M6PR activates lysosome biogenesis [Phagocyte] (PMID 21752829)
61. M6PR activates protein targeting to lysosome [Phagocyte] (PMID 32728216)
62. BLOC1S1 mRNA [Phagocyte nucleus] => BLOC1S1 (translation)
63. BLOC1S1 activates lysosome biogenesis [Phagocyte] (PMID 21752829)
64. BLOC1S1 activates regulation of lysosome size [Phagocyte] (PMID 31314175)
65. BLOC1S1 activates lysosome localization [Phagocyte] (PMID 25898167)
66. BLOC1S1 activates endosome to lysosome transport [Phagocyte] (PMID 10799489)
67. BLOC1S3 mRNA [Phagocyte nucleus] => BLOC1S3 (translation)
68. BLOC1S3 activates lysosome biogenesis [Phagocyte] (PMID 21752829)
69. HPS1 mRNA [Phagocyte nucleus] => HPS1 (translation)
70. HPS1 activates lysosome biogenesis [Phagocyte] (PMID 21752829)
71. HPS3 mRNA [Phagocyte nucleus] => HPS3 (translation)
72. HPS3 activates lysosome biogenesis [Phagocyte] (PMID 21752829)
73. HPS5 mRNA [Phagocyte nucleus] => HPS5 (translation)
74. HPS5 activates lysosome biogenesis [Phagocyte] (PMID 21752829)
75. SUMF1 mRNA [Phagocyte nucleus] => SUMF1 (translation)
76. SUMF1 activates lysosome biogenesis [Phagocyte] (PMID 21752829)
77. GABARAP mRNA [Phagocyte nucleus] => GABARAp (translation)
78. GABARAp activates autophagy [Phagocyte] (PMID 121752829)
79. GABARAp activates autophagosome maturation [Phagocyte] (PMID 22948227)
80. GABARAp activates regulation of macroautophagy [Phagocyte] (PMID 22948227)
81. HIF1A mRNA [Phagocyte nucleus] => HIF1A (translation)
82. HIF1A activates autophagy [Phagocyte] (PMID 21752829)
83. HIF1A activates regulation of macroautophagy [Phagocyte] (PMID 33455530)
84. NRBF2 mRNA [Phagocyte nucleus] => NRBF2 (translation)
85. NRBF2 activates autophagy [Phagocyte] (PMID 24785657)
86. PRKAG2 mRNA [Phagocyte nucleus] => PRKAG2 (translation)
87. PRKAG2 activates autophagy [Phagocyte] (PMID 32039845)
88. RAB7A mRNA [Phagocyte nucleus] => RAB7A (translation)
89. RAB7A activates autophagy [Phagocyte] (PMID 21752829)
90. RAB7A activates autophagosome assembly [Phagocyte] (PMID 19956673)
91. RRAGC mRNA [Phagocyte nucleus] => RRAGC (translation)
92. RRAGC activates autophagy [Phagocyte] (PMID 21752829)
93. STK4 mRNA [Phagocyte nucleus] => STK4 (translation)
94. STK4 activates autophagy [Phagocyte] (PMID 21752829)
95. STK4 activates mapk cascade [Phagocyte] (PMID 21752829)
96. UVRAG mRNA [Phagocyte nucleus] => UVRAG (translation)
97. UVRAG activates autophagosome maturation [Phagocyte] (PMID 18552835)
98. UVRAG activates autophagy [Phagocyte] (PMID 21752829)
99. VPS8 mRNA [Phagocyte nucleus] => VPS8 (translation)
100. VPS8 activates autophagy [Phagocyte] (PMID 21752829)
101. VPS11 mRNA [Phagocyte nucleus] => VPS11 (translation)
102. VPS11 activates autophagy [Phagocyte] (PMID 25783203)
103. VPS11 activates endosome to lysosome transport [Phagocyte] (mitophagy somehow induces TFEB; PMID 25783203, 33168089)
104. VPS26A mRNA [Phagocyte nucleus] => VPS26A (translation)
105. VPS26A activates autophagy [Phagocyte] (PMID 26172538)
106. VPS26A activates regulation of macroautophagy [Phagocyte] (PMID 26172538)
107. VPS33A mRNA [Phagocyte nucleus] => VPS33A (translation)
108. VPS33A activates autophagy [Phagocyte] (PMID 25783203)
109. VPS33A activates autophagosome-lysosome fusion [Phagocyte] (PMID 25783203)
110. VPS33A activates autophagosome maturation [Phagocyte] (PMID 24554770)
111. VPS35 mRNA [Phagocyte nucleus] => VPS35 (translation)
112. VPS35 activates autophagy [Phagocyte] (PMID 26172538)
113. WDR45 mRNA [Phagocyte nucleus] => WDR45 (translation)
114. WDR45 activates autophagosome assembly [Phagocyte] (PMID 28561066)
115. WDR45 activates autophagy [Phagocyte] (PMID 28561066)
116. BECN1 mRNA [Phagocyte nucleus] => BECN1 (translation)
117. BECN1 activates autophagy [Phagocyte] (PMID 21752829)
118. BECN1 activates regulation of macroautophagy [Phagocyte] (PMID 10625637)
119. BECN1 activates autophagosome maturation [Phagocyte] (PMID 10625637)
120. PPARGC1A mRNA [Phagocyte nucleus] => PPARGC1A [Phagocyte nucleus] (translation)
121. PPARGC1A [Phagocyte nucleus] => PPARGC1A {phosphorylated, active} [Phagocyte nucleus] (catalysed by p38 mapk alpha & beta (MAPK11:MAPK14) [Phagocyte], ampk (PRKAG1:PRKAB1:PRKAA1 {phosphorylated}) [Phagocyte]; phosphorylation of PPARGC1A by p38 MAPK in response to cytokines. phosphorylation by AMPK.; PMID 33981707, 17609368)
122. ZKSCAN3 gene [Phagocyte nucleus] => ZKSCAN3 mRNA [Phagocyte nucleus] (transcription; possibly catalysed by PPARGC1A {phosphorylated, active} [Phagocyte nucleus]; catalysed by trehalose [Phagocyte nucleus]; PMID 30335591)
123. PPARGC1A {phosphorylated, active} [Phagocyte nucleus] => PPARGC1A [Phagocyte nucleus]
124. PPARA [Phagocyte nucleus] + PPARGC1A {phosphorylated, active} [Phagocyte nucleus] => dna binding sites in the atg gene promotors [Phagocyte nucleus] (inhibited by NR1H4 [Phagocyte nucleus]; catalysed by response to starvation [Phagocyte Lysosome]; PPARGC1A is a coactivator of PPARA; PMID 33794741, 22633959, 29771182)
125. ZKSCAN3 mRNA [Phagocyte nucleus] => ZKSCAN3 {active} [Phagocyte nucleus] (translation)
126. ZKSCAN3 {active} [Phagocyte nucleus] inhibits binding to clear box element [Phagocyte nucleus] (PMID 27684505)
127. ZKSCAN3 {active} [Phagocyte nucleus] => ZKSCAN3 {phosphorylated} [Phagocyte nucleus] (catalysed by p38 mapk alpha & beta (MAPK11:MAPK14) [Phagocyte], MAPK9 [Phagocyte]; PMID 27617930)
128. ZKSCAN3 {phosphorylated} [Phagocyte nucleus] => ZKSCAN3 [Phagocyte] (transport; PMID 27617930)
129. dna binding sites in the atg gene promotors [Phagocyte nucleus] activates lysosome biogenesis [Phagocyte] (PMID 30898012)
130. dna binding sites in the atg gene promotors [Phagocyte nucleus] activates lipolysis [Phagocyte nucleus] (PMID 34618683)
131. TFEB {active} [Phagocyte nucleus] inhibits alcoholic liver disease [Phagocyte nucleus] (PMID 33330497)
132. TFEB {active} [Phagocyte nucleus] inhibits neurodegenerative disorder [Phagocyte nucleus] (PMID 32963936)
133. TFEB {active} [Phagocyte nucleus] inhibits lysosomal storage disease [Phagocyte nucleus] (PMID 33921734)
134. SGSH gene [Phagocyte nucleus] => SGSH mRNA [Phagocyte nucleus] (transcription; catalysed by TFEB {active} [Phagocyte nucleus]; PMID 21752829)
135. NAGLU gene [Phagocyte nucleus] => NAGLU mRNA [Phagocyte nucleus] (transcription; catalysed by TFEB {active} [Phagocyte nucleus]; PMID 21752829)
136. GLB1 gene [Phagocyte nucleus] => GLB1 mRNA [Phagocyte nucleus] (transcription; catalysed by TFEB {active} [Phagocyte nucleus]; PMID 21752829)
137. GNS gene [Phagocyte nucleus] => GNS mRNA [Phagocyte nucleus] (transcription; catalysed by TFEB {active} [Phagocyte nucleus]; PMID 21752829)
138. GALNS gene [Phagocyte nucleus] => GALNS mRNA [Phagocyte nucleus] (transcription; catalysed by TFEB {active} [Phagocyte nucleus]; PMID 21752829)
139. HEXA gene [Phagocyte nucleus] => HEXA mRNA [Phagocyte nucleus] (transcription; catalysed by TFEB {active} [Phagocyte nucleus]; PMID 21752829)
140. GAA gene [Phagocyte nucleus] => GAA mRNA [Phagocyte nucleus] (transcription; catalysed by TFEB {active} [Phagocyte nucleus]; PMID 21752829)
141. GUSB gene [Phagocyte nucleus] => GUSB mRNA [Phagocyte nucleus] (transcription; catalysed by TFEB {active} [Phagocyte nucleus]; PMID 21752829)
142. GLA gene [Phagocyte nucleus] => GLA mRNA [Phagocyte nucleus] (transcription; catalysed by TFEB {active} [Phagocyte nucleus]; PMID 21752829)
143. ASAH1 gene [Phagocyte nucleus] => ASAH1 mRNA [Phagocyte nucleus] (transcription; catalysed by TFEB {active} [Phagocyte nucleus]; PMID 21752829)
144. CTSF gene [Phagocyte nucleus] => CTSF mRNA [Phagocyte nucleus] (transcription; catalysed by TFEB {active} [Phagocyte nucleus]; PMID 32079455)
145. CTSD gene [Phagocyte nucleus] => CTSD mRNA [Phagocyte nucleus] (transcription; catalysed by TFEB {active} [Phagocyte nucleus]; PMID 21752829)
146. CTSB gene [Phagocyte nucleus] => CTSB mRNA [Phagocyte nucleus] (transcription; catalysed by TFEB {active} [Phagocyte nucleus]; PMID 21752829)
147. CTSA gene [Phagocyte nucleus] => CTSA mRNA [Phagocyte nucleus] (transcription; catalysed by TFEB {active} [Phagocyte nucleus]; PMID 21752829)
148. SCPEP1 gene [Phagocyte nucleus] => SCPEP1 mRNA [Phagocyte nucleus] (transcription; catalysed by TFEB {active} [Phagocyte nucleus]; PMID 21752829)
149. TPP1 gene [Phagocyte nucleus] => TPP1 mRNA [Phagocyte nucleus] (translation; catalysed by TFEB {active} [Phagocyte nucleus]; PMID 21752829)
150. NEU1 gene [Phagocyte nucleus] => NEU1 mRNA [Phagocyte nucleus] (transcription; catalysed by TFEB {active} [Phagocyte nucleus]; PMID 21752829)
151. GBA gene [Phagocyte nucleus] => GBA mRNA [Phagocyte nucleus] (transcription; catalysed by TFEB {active} [Phagocyte nucleus]; PMID 21752829)
152. HEXB gene [Phagocyte nucleus] => HEXB mRNA [Phagocyte nucleus] (transcription; catalysed by TFEB {active} [Phagocyte nucleus]; PMID 21752829)
153. IFI30 gene [Phagocyte nucleus] => IFI30 mRNA [Phagocyte nucleus] (transcription; catalysed by TFEB {active} [Phagocyte nucleus]; PMID 21752829)
154. PLBD2 gene [Phagocyte nucleus] => PLBD2 mRNA [Phagocyte nucleus] (transcription; catalysed by TFEB {active} [Phagocyte nucleus]; PMID 21752829)
155. v-atpase (ATP6V0A1 gene:ATP6V0B gene:ATP6V1H gene:ATP6V1G1 gene:ATP6V1E1 gene:ATP6V1D gene:ATP6V1C1 gene:ATP61V1B2 gene:ATP6V1A gene:ATP6V0E1 gene:ATP6V0D2 gene:ATP6V0D1 gene:ATP6V0C gene) {family} [Phagocyte nucleus] => v-atpase (ATP6V0A1 mRNA:ATP6V0B mRNA:ATP6V0D1 mRNA:ATP6V0D2 mRNA:ATP6V0E1 mRNA:ATP6V1A mRNA:ATP6V1B2 mRNA:ATP6V1C1 mRNA:ATP6V1D mRNA:ATP6V1E1 mRNA:ATP6V1G1 mRNA:ATP6V1H mRNA:ATP6V0C mRNA) {famil} [Phagocyte nucleus] (transcription; catalysed by TFEB {active} [Phagocyte nucleus]; PMID 21752829)
156. CLCN7 gene [Phagocyte nucleus] => CLCN7 mRNA [Phagocyte nucleus] (transcription; catalysed by TFEB {active} [Phagocyte nucleus]; PMID 21752829)
157. MCOLN1 gene [Phagocyte nucleus] => MCOLN1 mRNA [Phagocyte nucleus] (transcription; catalysed by TFEB {active} [Phagocyte nucleus]; PMID 21752829)
158. SLC36A1 gene [Phagocyte nucleus] => SLC36A1 mRNA [Phagocyte nucleus] (transcription; catalysed by TFEB {active} [Phagocyte nucleus]; PMID 21752829)
159. CLN3 gene [Phagocyte nucleus] => CLN3 mRNA [Phagocyte nucleus] (transcription; catalysed by TFEB {active} [Phagocyte nucleus]; PMID 21752829)
160. GLMP gene [Phagocyte nucleus] => GLMP mRNA [Phagocyte nucleus] (transcription; catalysed by TFEB {active} [Phagocyte nucleus])
161. CD63 gene [Phagocyte nucleus] => CD63 mRNA [Phagocyte nucleus] (transcription; catalysed by TFEB {active} [Phagocyte nucleus]; PMID 21752829)
162. PIP4P1 gene [Phagocyte nucleus] => PIP4P1 mRNA [Phagocyte nucleus] (translation; catalysed by TFEB {active} [Phagocyte nucleus]; PMID 21752829)
163. CTNS gene [Phagocyte nucleus] => CTNS mRNA [Phagocyte nucleus] (transcription; catalysed by TFEB {active} [Phagocyte nucleus]; PMID 21752829)
164. TRPM1 gene [Phagocyte nucleus] => TRPM1 mRNA [Phagocyte nucleus] (transcription; catalysed by TFEB {active} [Phagocyte nucleus]; PMID 30290719)
165. VPS18 gene [Phagocyte nucleus] => VPS18 mRNA [Phagocyte nucleus] (transcription; catalysed by TFEB {active} [Phagocyte nucleus]; PMID 21752829)
166. TFEB gene [Phagocyte nucleus] => TFEB mRNA [Phagocyte nucleus] (transcription; catalysed by PPARA [Phagocyte nucleus], CREB:CRTC2 [Phagocyte nucleus], TFEB {active} [Phagocyte nucleus]; PPARA and JMJD3: epigenetic induction by demethylation of H3K27-me3; PMID 32042044, 25383523, 27299292)
167. TFEB {active} [Phagocyte nucleus] activates lipolysis [Phagocyte nucleus] (PMID 33679452)
168. TFEB {active} [Phagocyte nucleus] activates bone resorption [Phagocyte nucleus] (PMID 23599343)
169. TFEB {active} [Phagocyte nucleus] activates tumorprogression [Phagocyte nucleus] (PMID 33732651)
170. TFEB {active} [Phagocyte nucleus] => binding to clear box element [Phagocyte nucleus] (PMID 32764647)
171. TRPM1 gene [Phagocyte nucleus] => mir-211 [Phagocyte nucleus] (transcription; catalysed by TFEB {active} [Phagocyte nucleus]; Intron of TRPM1 Gene encodes for miR-211; PMID 22897572, 30290719)
172. SGSH mRNA [Phagocyte nucleus] => SGSH (translation)
173. SGSH activates degradation of glycosaminoglycans [Phagocyte] (PMID 21752829)
174. NAGLU mRNA [Phagocyte nucleus] => NAGLU (translation)
175. NAGLU activates degradation of glycosaminoglycans [Phagocyte] (PMID 21752829)
176. GLB1 mRNA [Phagocyte nucleus] => GLB1 (translation)